Reaction: mycothiol-bimane conjugate (MNXM12306) + H2O (WATER) = bimane N-acetyl-L-cysteinyl conjugate (MNXM16354) + 1D-myo-inositol 2-amino-2-deoxy-alpha-D-glucopyranoside (MNXM727586)
Mass and charge balanced.
Compounds:
- mycothiol-bimane conjugate (MNXM12306; metacycM:CPD1G-130), C27H40N4O14S, charge 0, SMILES CC(=O)N[C@@H](CSCC1=C(C)C(=O)N2C(=O)C(C)=C(C)N12)C(=O)N[C@H]1[C@@H](O[C@@H]2[C@H](O)[C@H](O)[C@@H](O)[C@H](O)[C@H]2O)O[C@H](CO)[C@@H](O)[C@@H]1O
- H2O (WATER; mnx:WATER), H2O, charge 0, SMILES [H]O[H]
- bimane N-acetyl-L-cysteinyl conjugate (MNXM16354; metacycM:CPD1G-185), C15H18N3O5S, charge -1, SMILES CC(=O)N[C@@H](CSCC1=C(C)C(=O)N2C(=O)C(C)=C(C)N12)C(=O)[O-]
- 1D-myo-inositol 2-amino-2-deoxy-alpha-D-glucopyranoside (MNXM727586; chebi:58886), C12H24NO10, charge 1, SMILES [NH3+][C@H]1[C@@H](O[C@@H]2[C@H](O)[C@H](O)[C@@H](O)[C@H](O)[C@H]2O)O[C@H](CO)[C@@H](O)[C@@H]1O

The same reaction in each source database:
- MetaCyc: mycothiol-bimane conjugate + H2O => 1-(2-amino-2-deoxy-alpha-D-glucopyranosyl)-1D-myo-inositol + bimane N-acetyl-L-cysteinyl conjugate
- ModelSEED: H2O + MSmB = 1-O-(2-Amino-2-deoxy-alpha-D-glucopyranosyl)-1D-myo-inositol + AcCySR

Names: RXN1G-186.c; mycothiol S-conjugate amidase
EC numbers: 3.5.1.115 (mycothiol S-conjugate amidase)
Source identifiers: MetaCyc RXN1G-186, ModelSEED rxn26582
MetaNetX MNXR123499
